Kinase: EPHB6 (EPH receptor A7)
Organism: Gallus gallus
Source: PhosphoSitePlus kinase-substrate dataset
Notation: residue and position, then seven residues on each side, with modifiable residues in lower case

Substrates (1):
- EPHB6 (EPH receptor A7): Y618 yyIDPSTyEDPNEAI in EphA2_TM (in vitro); Y612 RGLGVKyyIDPSTyE in EphA2_TM (in vitro); Y594 SKRRETPyTDRLQQy in EphA2_TM (in vitro); Y611 TRGLGVKyyIDPSTy in EphA2_TM (in vitro); Y796 DDASNPTyTGALGCK in PK_Tyr_Ser-Thr (in vitro); Y601 yTDRLQQyISTRGLG in EphA2_TM (in vitro)
